Thermodynamics of the reactions of trypsin (EC 3.4.21.4), NIST TECRDB

Nα-benzoyl-L-argininamide(aq) + H2O(l) = Nα-benzoyl-L-arginine(aq) + ammonia(aq)
  Forrest W.W.; Gutfreund H.; Sturtevant J.M.; J. Am. Chem. Soc.; 78 1349 (1956). Method: calorimetry. Buffer: phosphate Tris and NH4Cl + NaCl + Tris.
  - ΔH -26.7 kJ/mol, T 298.15 K, pH 6.40
  - ΔH -26.2 kJ/mol, T 298.15 K, pH 6.67
  - ΔH -27.4 kJ/mol, T 298.15 K, pH 6.67
  - ΔH -28.7 kJ/mol, T 298.15 K, pH 6.96
  - ΔH -29.6 kJ/mol, T 298.15 K, pH 7.30
  - ΔH -27.9 kJ/mol, T 298.15 K, pH 7.41
Nα-benzoyl-L-argininamide(aq) + H2O(l) = Nα-benzoyl-L-arginine(aq) + ammonia(aq)
  Forrest W.W.; Gutfreund H.; Sturtevant J.M.; J. Am. Chem. Soc.; 78 1349 (1956). Method: calorimetry. Buffer: phosphate Tris and NH4Cl.
  - ΔH -25.9 kJ/mol, T 298.15 K, pH 6.45
  - ΔH -24.8 kJ/mol, T 298.15 K, pH 6.50
  - ΔH -26.7 kJ/mol, T 298.15 K, pH 6.62
  - ΔH -25.5 kJ/mol, T 298.15 K, pH 6.78
  - ΔH -26.0 kJ/mol, T 298.15 K, pH 6.82
  - ΔH -28.1 kJ/mol, T 298.15 K, pH 7.01
  - ΔH -24.1 kJ/mol, T 298.15 K, pH 7.13
  - ΔH -26.7 kJ/mol, T 298.15 K, pH 7.15
  - ΔH -27.4 kJ/mol, T 298.15 K, pH 7.15
  - ΔH -28.2 kJ/mol, T 298.15 K, pH 7.16
  - ΔH -28.7 kJ/mol, T 298.15 K, pH 7.30
  - ΔH -28.2 kJ/mol, T 298.15 K, pH 7.43
Nα-benzoyl-L-argininamide(aq) + H2O(l) = Nα-benzoyl-L-arginine(aq) + ammonia(aq)
  Forrest W.W.; Gutfreund H.; Sturtevant J.M.; J. Am. Chem. Soc.; 78 1349 (1956). Method: calorimetry. Buffer: phosphate Tris and NH4Cl + NaCl.
  - ΔH -26.9 kJ/mol, T 298.15 K, pH 6.49
  - ΔH -26.5 kJ/mol, T 298.15 K, pH 6.55
  - ΔH -26.7 kJ/mol, T 298.15 K, pH 6.81
  - ΔH -27.2 kJ/mol, T 298.15 K, pH 6.82
Nα-benzoyl-L-argininamide(aq) + H2O(l) = Nα-benzoyl-L-arginine(aq) + ammonia(aq)
  Forrest W.W.; Gutfreund H.; Sturtevant J.M.; J. Am. Chem. Soc.; 78 1349 (1956). Method: calorimetry. Buffer: phosphate Tris and NH4Cl + NH4Cl + CaCl2.
  - ΔH -27.2 kJ/mol, T 298.15 K, pH 6.50
  - ΔH -25.5 kJ/mol, T 298.15 K, pH 7.24
  - ΔH -24.7 kJ/mol, T 298.15 K, pH 7.33
  - ΔH -27.6 kJ/mol, T 298.15 K, pH 7.34
Nα-benzoyl-L-argininamide(aq) + H2O(l) = Nα-benzoyl-L-arginine(aq) + ammonia(aq)
  Forrest W.W.; Gutfreund H.; Sturtevant J.M.; J. Am. Chem. Soc.; 78 1349 (1956). Method: calorimetry. Buffer: phosphate Tris and NH4Cl + none.
  - ΔH -25.1 kJ/mol, T 298.15 K, pH 6.60
Nα-benzoyl-L-argininamide(aq) + H2O(l) = Nα-benzoyl-L-arginine(aq) + ammonia(aq)
  Forrest W.W.; Gutfreund H.; Sturtevant J.M.; J. Am. Chem. Soc.; 78 1349 (1956). Method: calorimetry. Buffer: phosphate Tris and NH4Cl + NH4Cl.
  - ΔH -24.5 kJ/mol, T 298.15 K, pH 7.30
  - ΔH -22.6 kJ/mol, T 298.15 K, pH 7.31
  - ΔH -23.6 kJ/mol, T 298.15 K, pH 7.35
  - ΔH -26.6 kJ/mol, T 298.15 K, pH 7.38
  - ΔH -23.3 kJ/mol, T 298.15 K, pH 7.39
  - ΔH -27.8 kJ/mol, T 298.15 K, pH 7.40
  - ΔH -28.3 kJ/mol, T 298.15 K, pH 7.40
  - ΔH -25.3 kJ/mol, T 298.15 K, pH 7.42
  - ΔH -27.8 kJ/mol, T 298.15 K, pH 7.42
  - ΔH -27.1 kJ/mol, T 298.15 K, pH 7.43
  - ΔH -26.7 kJ/mol, T 298.15 K, pH 7.43
  - ΔH -26.9 kJ/mol, T 298.15 K, pH 7.44